Reaction catalysed:
- a long-chain 2,3-saturated fatty acyl-CoA + oxidized [electron-transfer flavoprotein] + H(+) = a long-chain (2E)-enoyl-CoA + reduced [electron-transfer flavoprotein]
Rhea reactions: a long-chain 2,3-saturated fatty acyl-CoA + oxidized [electron-transfer flavoprotein] + H(+) = a long-chain (2E)-enoyl-CoA + reduced [electron-transfer flavoprotein] (RHEA:17721)
Cofactors recorded on its proteins: FAD (26)
Pathways recorded on its proteins:
- Lipid metabolism; fatty acid beta-oxidation (11)
- Lipid metabolism; mitochondrial fatty acid beta-oxidation (10)
- Lipid metabolism; fatty acid metabolism (2)

Swiss-Prot proteins (26 in 16 organisms):
- Bos taurus (Bovine): ACADVL (P48818)
- Drechslerella dactyloides (Nematode-trapping fungus) (Arthrobotrys dactyloides): Dda_0189 (A0AAD6J5T3)
- Escherichia coli (strain K12): fadE (Q47146)
- Escherichia coli O157:H7: fadE (Q8X7R2)
- Gallus gallus (Chicken): ACAD11 (Q5ZHT1)
- Homo sapiens (Human): ACAD9 (Q9H845), ACADL (P28330), ACADVL (P49748), ACAD11 (Q709F0)
- Macaca fascicularis (Crab-eating macaque) (Cynomolgus monkey): ACADL (Q60HI0), ACADVL (Q8HXY7)
- Mus musculus (Mouse): Acad9 (Q8JZN5), Acadl (P51174), Acadvl (P50544), Acad11 (Q80XL6)
- Mycobacterium tuberculosis (strain ATCC 25618 / H37Rv): fadE5 (O53666)
- Mycolicibacterium smegmatis (strain ATCC 700084 / mc(2)155) (Mycobacterium smegmatis): fadE5 (Q3L887)
- Pongo abelii (Sumatran orangutan) (Pongo pygmaeus abelii): ACAD11 (Q5R778)
- Rattus norvegicus (Rat): Acad9 (B1WC61), Acadl (P15650), Acadvl (P45953), Acad11 (B3DMA2)
- Salmonella typhi: fadE (Q8Z937)
- Salmonella typhimurium (strain LT2 / SGSC1412 / ATCC 700720): fadE (Q8ZRJ7)
- Sus scrofa (Pig): ACADL (P79274)
- Yersinia pestis: fadE (Q8ZBY6)

This is EC 1.3.8.8, long-chain-acyl-CoA dehydrogenase.
Class: Oxidoreductases (EC 1.-.-.-) > Acting on the CH-CH group of donors (EC 1.3.-.-) > With a flavin as acceptor (EC 1.3.8.-)
Comments:
- One of several enzymes that catalyze the first step in fatty acids beta-oxidation.
- The enzyme from pig liver can accept substrates with acyl chain lengths of 6 to at least 16 carbon atoms.
- The highest activity was found with C12, and the rates with C8 and C16 were 80% and 70%, respectively.
- The enzyme from rat can accept substrates with C8-C22.
- It is most active with C14 and C16, and has no activity with C4, C6 or C24. cf. EC 1.3.8.1, EC 1.3.8.8 and EC 1.3.8.9.
- Formerly EC 1.3.99.3 and EC 1.3.99.13.
